L-valine biosynthesis in Oryza sativa subsp. japonica (Rice)

Class: Amino-acid biosynthesis

Sub-pathway: L-valine from pyruvate
Step 1 of 4: Acetolactate synthase 1, chloroplastic, gene ALS1 (Os02g0510200), UniProt Q6K2E8, EC 2.2.1.6
  2 pyruvate + H(+) = (2S)-2-acetolactate + CO2 [RHEA:25249]
  Cofactors: Mg(2+), thiamine diphosphate
  Location: Plastid, chloroplast
Step 1 of 4: Probable acetolactate synthase 2, chloroplastic, gene ALS2 (Os04g0389800), UniProt Q7XKQ8, EC 2.2.1.6
  2 pyruvate + H(+) = (2S)-2-acetolactate + CO2 [RHEA:25249]
  Cofactors: Mg(2+), thiamine diphosphate
  Location: Plastid, chloroplast
Step 2 of 4: Ketol-acid reductoisomerase, chloroplastic, gene Os05g0573700, UniProt Q65XK0, EC 1.1.1.86
  (2R)-2,3-dihydroxy-3-methylbutanoate + NADP(+) = (2S)-2-acetolactate + NADPH + H(+) [RHEA:22068]
  (2R,3R)-2,3-dihydroxy-3-methylpentanoate + NADP(+) = (S)-2-ethyl-2-hydroxy-3-oxobutanoate + NADPH + H(+) [RHEA:13493]
  Cofactors: Mg(2+)
  Location: Plastid, chloroplast
